Organism: Severe acute respiratory syndrome coronavirus 2
Assembly: Homodimer

Components:
- 8 (ORF8 protein, UniProt P0DTC8), 2 copies

Disease: Severe acute respiratory syndrome (SARS) [EFO:0000694]: A viral respiratory infection caused by the SARS coronavirus. It is transmitted through close person-to-person contact. It is manifested with high fever, headache, dry cough and myalgias. It may progress to pneumonia and cause death.
Comment: There is probably no orthologous ORF8 complex in SARS-CoV (taxon: 694009) as it has low sequence homology to SARS-CoV-2 and is often spliced in to ORF8A and ORF8B. UniProt has 2 separate entries for ORF8A (Q7TFA0) and ORF8B (Q80H93) in SARS-CoV (taxon: 694009).
PDB structures: 7JX6
Evidence: physical interaction evidence used in manual assertion (ECO:0000353); wwpdb:7JTL
References: PMID 34021074, PMID 32589897, PMID 32807944, PMID 33361333

Complex: SARS-CoV-2 ORF8 complex
Complex Portal accession: CPX-6147

SARS-CoV-2 coronavirus complex that negatively regulates the innate immune response. Binds MHC-I molecules intracellularly at the endoplasmic reticulum and targets them for lysosomal degradation by an autophagy-dependent mechanism. This down-regulates MHC-I cell surface expression and reduces the recognition and elimination of virus-infected cells by cytotoxic T-cells. Also inhibits type I interferon (IFN-beta) activation and downstream innate immune responses. Produces antibodies that are one of the principal markers of SARS-CoV-2 infections.

Gene Ontology: negative regulation of interferon-beta production (GO:0032688); endoplasmic reticulum (GO:0005783); lysosome (GO:0005764); suppression by virus of host antigen processing and presentation of peptide antigen via MHC class I (GO:0046776); positive regulation of immunoglobulin mediated immune response (GO:0002891)